Pathway figure: Interrelationship of energy metabolism and insulin action in skeletal muscle
Paper: Muscle insulin resistance: A case of fat overconsumption, not mitochondrial dysfunction. Edward W. Kraegen, et al. Proc Natl Acad Sci U S A. 2008 Jun 3;105(22):7627-7628. PMC2409426, F1

Caption: Interrelationship of energy metabolism and insulin action in skeletal muscle. Fatty acids and glucose are both substrates for energy metabolism in skeletal muscle. Cytosolic accumulation of lipid species such as diacylglycerol and ceramide are thought to decrease insulin action by inhibiting the insulin signaling pathway (blue shaded box). Metabolism of fatty acids by muscle cells is subject to regulation at the level of uptake and activation of fatty acids, the entry of activated fatty acids into the mitochondrion (CPT-1) and the capacity of the β-oxidation pathway, the tricarboxylic acid (TCA) cycle, electron transport chain (complex I–IV), and ATP synthesis (complex V) (red boxes). The balance between uptake and utilization of fatty acids will ultimately determine the magnitude of lipid accumulation in muscle cells.
